Caption: Scheme of the molecular mechanism of bacteria/nanorough substrate interaction. (A) E. coli growing on flat gold substrates present the typical type-1 fimbriae; the two-component system Cpx pathway is inactive, thus CpxA posses a phosphatase activity which inhibits the transcription factor CpxR, resulting in a repression of degP transcription. At the same time, the promoter of the fimbrial operon is in the ON orientation. (B) The nanorough gold substrates lead to a general stress condition in E. coli, inducing a high presence of unfolded/misfolded proteins in the periplasmic space. Such misfolded proteins titrate CpxP from CpxA, whose activity shifts from phosphatase to autokinase and kinase, thus activating CpxR. This protein activates the transcription of degP which degrades unfolded proteins of the periplasmic space. Moreover, FimE switches the operon of the fimbrial promoter in the OFF orientation.
Paper: Molecular response of Escherichia coli adhering onto nanoscale topography. Loris Rizzello, et al. Nanoscale Res Lett. 2012;7(1):575-575. PMC3552789, F4
Pathway figure: Scheme of the molecular mechanism of bacteria/nanorough substrate interaction
